SBML model, repository ICB-DCM/solverstudy: ataullahkhanov1

Compartments: Erythrocyte (size 1) GO:0005623

Species
- Adenylate pool: symbol A; initial 1.11; KEGG C00020; KEGG C00008; KEGG C00002; CHEBI:16027; CHEBI:16761; CHEBI:15422
- Energy pool: symbol E; initial 2.1; CHEBI:15422; CHEBI:16761; KEGG C00008; KEGG C00002
- Ions: symbol I; initial 10; CHEBI:29101; KEGG C01330

Reactions
1. Passive ion influx: (nothing) => Ions
   rate = cell * P * J
   GO:0006814
2. ATP consumption by ion pump: 3 Ions + Energy pool => (nothing)
   rate = cell * W2 * I * T
   GO:0042623, GO:0006814
3. ATP from glycolysis: (nothing) => Energy pool
   rate = cell * W3 * T^0.52 * M^0.41
   GO:0006754
4. AMP synthesis de novo: Energy pool => (nothing)
   rate = cell * 2 * U
   GO:0003999, GO:0004001, EC 2.7.1.20, EC 2.4.2.7
5. Adenylate pool: (nothing) => Adenylate pool
   rate = cell * U * (1 - W * T^n * M^k)
   EC 2.4.2.7, EC 3.5.4.6, EC 2.7.1.20, GO:0003876, GO:0004001, GO:0003999

Rules and equations
- T = (A + 3 * E - (6 * A * E - 3 * E^2 + A^2)^0.5) / 6
- M = (7 * A - 3 * E - (6 * A * E - 3 * E^2 + A^2)^0.5) / 6

Parameters
J (Extracellular ion concentration) = 100; P (Membrane permeability) = 0.121; U (de novo AMP synthesis) = 0.02; W (AMP degradation) = 0.01; W2 (Ion pump activity) = 0.2; W3 (Glycolytic activity) = 13.48; k (Dependence of AMP degradation on AMP) = -1; n (Dependence of AMP degradation on ATP) = 1.2